Interplay of m6A methylation with cellular metabolic pathways
Metabolic Control of m6A RNA Modification. Joohwan Kim, et al. Metabolites. 2021 Feb;11(2):80. PMC7911930, F2

Potential interplay of m6A methylation with cellular metabolic pathways. (A) List of metabolites affecting activities of m6A writers and erasers. Grey, activators; white, inhibitors. (B) Schematic of metabolic pathways that can influence m6A methylation and demethylation processes. One-carbon metabolism produces SAM, a methyl donor of m6A modification. S-adenosyl homocysteine (SAH), the by-product of methylation, inhibits writer activity. On the other hand, the oxidative demethylation of m6A by erasers needs α-ketoglutarate (αKG), oxygen (O2), and iron [Fe(II)] as cofactors. Tricarboxylic acid (TCA) cycle produces co-factors that activate (αKG) or inhibit (fumarate and succinate) demethylase activity. Iron is delivered to cells as transferrin–iron complex, wherein low lysosomal pH causes release of free iron ions into the cytoplasm. Pentose phosphate pathway converts nicotinamide adenine dinucleotide phosphate (NADP+) to NADPH, another cofactor for demethylases. R-2HG, R-2-hydroxyglutrate; Met, methionine; THF, tetrahydrofolate; Hcy, homocysteine.
